Peroxisomal reactions involving the cofactor NADPH
AraPerox. A Database of Putative Arabidopsis Proteins from Plant Peroxisomes. Sigrun Reumann, et al. Plant Physiol. 2004 Sep;136(1):2587-2608. PMC523325, F5

Peroxisomal reactions involving the cofactor NADPH. According to this study, NADP-IDH and two enzymes of the OPPP, namely 6-PGL and 6PGDH, are targeted to plant peroxisomes with high probability (see Supplemental Fig. 4, C–E) and can provide NADPH for reductive matrix enzymes. Two NADPH-dependent reductases of plant peroxisomes carry a PTS1, i.e. OPR3 of JA biosynthesis, which converts OPDA to 3-oxo-2-(cis-2′-pentenyl)-cyclopentane-1-octanoic acid (OPC:8:0) and DECR of the NADP-dependent degradation pathway of unsaturated fatty acids (see ). Oxidation of NADPH in the course of the ascorbate-glutathione cycle has also been reported ().

Possible Homo sapiens genes, matched automatically to the figure's text: DECR1, PGLS
